KIF3 complex variant AC
Organism: Homo sapiens
Complex Portal accession: CPX-3199
Also called: heterodimeric kinesin-2 motor complex KIF3; cytoplasmic motor protein complex KIF3
Assembly: Heterodimer

Cytoplasmic, kinesin-2 motor complex involved in tethering the chromosomes to the spindle pole and in chromosome movement. Microtubule-based anterograde translocator for membranous organelles. Exhibits plus end-directed microtubule sliding activity (in vitro). It is unclear if this dimer exists in vivo or whether it is always in complex with KAP3 (Q92845).

Gene Ontology: chromosome movement towards spindle pole (GO:0051305); intraciliary anterograde transport (GO:0035720); plus-end-directed vesicle transport along microtubule (GO:0072383); kinesin complex (GO:0005871); plus-end-directed microtubule motor activity (GO:0008574); microtubule binding (GO:0008017); ATP binding (GO:0005524)

Components:
1. KIF3C (Kinesin-like protein KIF3C, UniProt O14782), 1 copy
2. KIF3A (Kinesin-like protein KIF3A, UniProt Q9Y496), 1 copy

Evidence: biological system reconstruction evidence based on paralogy evidence used in manual assertion (ECO:0005546)
References: PMID 23750925